p24 family protein gamma-1
KEGG ortholog K20348
Symbol: TMED1

## Functional classification
- KEGG Orthology (KO) > Brite Hierarchies > Protein families: genetic information processing > Membrane trafficking
- Membrane trafficking > Endoplasmic reticulum (ER) - Golgi transport > Forward pathways > p24 family proteins

## Genes in model organisms
- Homo sapiens (human): TMED1
- Mus musculus (house mouse): Tmed1
- Rattus norvegicus (rat): Tmed1
- Danio rerio (zebrafish): tmed1a, tmed1b

## Cross-references
- TC: 9.B.188.1.1

## References
- Dominguez M et al. gp25L/emp24/p24 protein family members of the cis-Golgi network bind both COP I and II coatomer. J Cell Biol 140:751-65 (1998) PMID:9472029
